# phloretin hydrolase
KEGG ortholog K22906
Symbol: phy
EC: 3.7.1.4

Reactions catalysed
* Phloretin + H2O <=> Phloretate + Phloroglucinol (R02901)
* 3-Hydroxyphloretin + H2O <=> 3,4-Dihydroxyphenylpropanoate + Phloroglucinol (R13082)

Pathways
* Degradation of flavonoids (map00946)
* Metabolic pathways (map01100)

Modules
* Flavone degradation, luteolin/apigenin => DHCA/phloretate (M00967)

Functional classification
* Enzymes > 3. Hydrolases > 3.7  Acting on carbon-carbon bonds > 3.7.1  In ketonic substances > 3.7.1.4  phloretin hydrolase

Cross-references
* GO: 0050180

References
* Schoefer L et al. Cloning and expression of a phloretin hydrolase gene from Eubacterium ramulus and characterization of the recombinant enzyme. Appl Environ Microbiol 70:6131-7 (2004) doi:10.1128/AEM.70.10.6131-6137.2004
